Organism: Burkholderia mallei (strain NCTC 10229)

Sub-pathway: CO(2) and NH(3) from urea (urease route)
Step 1 of 1: Urease subunit gamma, gene ureA (BMA10229_A2559), UniProt A2S998, EC 3.5.1.5
  urea + 2 H2O + H(+) = hydrogencarbonate + 2 NH4(+) [RHEA:20557]
  Location: Cytoplasm
  Evidence for the pathway: by sequence model
Step 1 of 1: Urease subunit beta, gene ureB (BMA10229_A2558), UniProt A2S997, EC 3.5.1.5
  urea + 2 H2O + H(+) = hydrogencarbonate + 2 NH4(+) [RHEA:20557]
  Location: Cytoplasm
  Evidence for the pathway: by sequence model
Step 1 of 1: Urease subunit alpha, gene ureC (BMA10229_A2557), UniProt A2S996, EC 3.5.1.5
  urea + 2 H2O + H(+) = hydrogencarbonate + 2 NH4(+) [RHEA:20557]
  Cofactors: Ni cation
  Location: Cytoplasm
  Evidence for the pathway: by sequence model

Pathway: urea degradation (nitrogen metabolism) in Burkholderia mallei (strain NCTC 10229).
